phosphoribosylaminoimidazolecarboxamide formyltransferase
Rhea reaction RHEA:22192 (part 1 of 2)

Enzyme classification: EC 2.1.2.3, phosphoribosylaminoimidazolecarboxamide formyltransferase
Equation: (6R)-10-formyltetrahydrofolate + 5-amino-1-(5-phospho-beta-D-ribosyl)imidazole-4-carboxamide = 5-formamido-1-(5-phospho-D-ribosyl)imidazole-4-carboxamide + (6S)-5,6,7,8-tetrahydrofolate
Left side:
- (6R)-10-formyltetrahydrofolate [(6R)-10-formyltetrahydrofolate(2−)]: CHEBI:195366; formula C20H21N7O7, charge -2; SMILES Nc1nc2c(c(=O)[nH]1)N[C@@H](CN(C=O)c1ccc(C(=O)N[C@@H](CCC(=O)[O-])C(=O)[O-])cc1)CN2
- 5-amino-1-(5-phospho-beta-D-ribosyl)imidazole-4-carboxamide [5-amino-1-(5-phospho-D-ribosyl)imidazole-4-carboxamide(2−)]: CHEBI:58475; formula C9H13N4O8P, charge -2; SMILES NC(=O)c1ncn([C@@H]2O[C@H](COP(=O)([O-])[O-])[C@@H](O)[C@H]2O)c1N
Right side:
- 5-formamido-1-(5-phospho-D-ribosyl)imidazole-4-carboxamide [5-formamido-1-(5-phospho-D-ribosyl)imidazole-4-carboxamide(2−)]: CHEBI:58467; formula C10H13N4O9P, charge -2; SMILES NC(=O)c1ncn([C@@H]2O[C@H](COP(=O)([O-])[O-])[C@@H](O)[C@H]2O)c1NC=O
- (6S)-5,6,7,8-tetrahydrofolate [(6S)-5,6,7,8-tetrahydrofolate(2−)]: CHEBI:57453; formula C19H21N7O6, charge -2; SMILES Nc1nc2c(c(=O)[nH]1)N[C@@H](CNc1ccc(C(=O)N[C@@H](CCC(=O)[O-])C(=O)[O-])cc1)CN2
Reaction SMILES (left to right): [H]C(=O)N(C[C@H]1CNC2=C(N1)C(=O)NC(N)=N2)C1=CC=C(C(=O)N[C@@H](CCC(=O)[O-])C(=O)[O-])C=C1.[H][C@]1(COP(=O)([O-])[O-])O[C@@]([H])(N2C=NC(C(N)=O)=C2N)[C@H](O)[C@@H]1O>>[H]C(=O)NC1=C(C(N)=O)N=CN1[C@@H]1O[C@H](COP(=O)([O-])[O-])[C@@H](O)[C@H]1O.NC1=NC2=C(N[C@@H](CNC3=CC=C(C(=O)N[C@@H](CCC(=O)[O-])C(=O)[O-])C=C3)CN2)C(=O)N1
Status: approved, chemically balanced.
Gene Ontology function: GO:0004643 phosphoribosylaminoimidazolecarboxamide formyltransferase activity
Cross-references: Reactome R-HSA-73798.4; EcoCyc AICARTRANSFORM-RXN; MetaCyc AICARTRANSFORM-RXN; KEGG R04560

Enzymes curated in Swiss-Prot (472 proteins, 471 organisms):
- Cryptococcus neoformans (strain H99 / ATCC 208821 / CBS 10515 / FGSC 9487) (Cryptococcus neoformans var. grubii serotype A): ADE16, Bifunctional purine biosynthesis protein ADE16 (J9VJP1; experimental; PMID:36063996)
- Gallus gallus (Chicken): ATIC, Bifunctional purine biosynthesis protein ATIC (P31335; physiological direction left-to-right; experimental; PMID:12501179)
- Homo sapiens (Human): ATIC, Bifunctional purine biosynthesis protein ATIC (P31939; physiological direction left-to-right; experimental; PMID:10985775, PMID:11948179, PMID:9378707)
- Mus musculus (Mouse): Atic, Bifunctional purine biosynthesis protein ATIC (Q9CWJ9; physiological direction left-to-right; experimental; PMID:29072452)
- Saccharomyces cerevisiae (strain ATCC 204508 / S288c) (Baker's yeast): ADE17, Bifunctional purine biosynthesis protein ADE17 (P38009; experimental; PMID:10877846, PMID:9143321, PMID:9169872); ADE16, Bifunctional purine biosynthesis protein ADE16 (P54113; experimental; PMID:10877846, PMID:9143321)
- Acaryochloris marina (strain MBIC 11017): purH, Bifunctional purine biosynthesis protein PurH (B0BZH9; by sequence model)
- Acetivibrio thermocellus (strain ATCC 27405 / DSM 1237 / JCM 9322 / NBRC 103400 / NCIMB 10682 / NRRL B-4536 / VPI 7372) (Clostridium thermocellum): purH, Bifunctional purine biosynthesis protein PurH (A3DEU9; by sequence model)
- Acidiphilium cryptum (strain JF-5): purH, Bifunctional purine biosynthesis protein PurH (A5FUH4; by sequence model)
- Acidithiobacillus ferrooxidans (strain ATCC 23270 / DSM 14882 / CIP 104768 / NCIMB 8455) (Ferrobacillus ferrooxidans (strain ATCC 23270)): purH, Bifunctional purine biosynthesis protein PurH (B7J5P7; by sequence model)
- Acidithiobacillus ferrooxidans (strain ATCC 53993 / BNL-5-31) (Leptospirillum ferrooxidans (ATCC 53993)): purH, Bifunctional purine biosynthesis protein PurH (B5EL42; by sequence model)
- Aeromonas hydrophila subsp. hydrophila (strain ATCC 7966 / DSM 30187 / BCRC 13018 / CCUG 14551 / JCM 1027 / KCTC 2358 / NCIMB 9240 / NCTC 8049): purH, Bifunctional purine biosynthesis protein PurH (A0KGJ2; by sequence model)
- Aeromonas salmonicida (strain A449): purH, Bifunctional purine biosynthesis protein PurH (A4SR98; by sequence model)
- Agrobacterium fabrum (strain C58 / ATCC 33970) (Agrobacterium tumefaciens (strain C58)): purH, Bifunctional purine biosynthesis protein PurH (Q8UBM8; by sequence model)
- Alcanivorax borkumensis (strain ATCC 700651 / DSM 11573 / NCIMB 13689 / SK2): purH, Bifunctional purine biosynthesis protein PurH (Q0VMY5; by sequence model)
- Aliivibrio fischeri (strain ATCC 700601 / ES114) (Vibrio fischeri): purH, Bifunctional purine biosynthesis protein PurH (Q5E257; by sequence model)
- Aliivibrio fischeri (strain MJ11) (Vibrio fischeri): purH, Bifunctional purine biosynthesis protein PurH (B5FC70; by sequence model)
- Aliivibrio salmonicida (strain LFI1238) (Vibrio salmonicida (strain LFI1238)): purH, Bifunctional purine biosynthesis protein PurH (B6ENA8; by sequence model)
- Alkaliphilus metalliredigens (strain QYMF): purH, Bifunctional purine biosynthesis protein PurH (A6TLS7; by sequence model)
- Alkaliphilus oremlandii (strain OhILAs) (Clostridium oremlandii (strain OhILAs)): purH, Bifunctional purine biosynthesis protein PurH (A8MLI9; by sequence model)
- Allochromatium vinosum (strain ATCC 17899 / DSM 180 / NBRC 103801 / NCIMB 10441 / D) (Chromatium vinosum): purH, Bifunctional purine biosynthesis protein PurH (Q46480; by sequence model)
- Alteromonas mediterranea (strain DSM 17117 / CIP 110805 / LMG 28347 / Deep ecotype): purH, Bifunctional purine biosynthesis protein PurH (B4S133; by sequence model)
- Anaeromyxobacter dehalogenans (strain 2CP-C): purH, Bifunctional purine biosynthesis protein PurH (Q2IKQ7; by sequence model)
- Anaeromyxobacter dehalogenans (strain ATCC BAA-258 / DSM 21875 / 2CP-1): purH, Bifunctional purine biosynthesis protein PurH (B8JHC9; by sequence model)
- Anaeromyxobacter sp. (strain Fw109-5): purH, Bifunctional purine biosynthesis protein PurH (A7HA60; by sequence model)
- Anaeromyxobacter sp. (strain K): purH, Bifunctional purine biosynthesis protein PurH (B4UJ61; by sequence model)
- Anoxybacillus flavithermus (strain DSM 21510 / WK1): purH, Bifunctional purine biosynthesis protein PurH (B7GFU2; by sequence model)
- Aquifex aeolicus (strain VF5): purH, Bifunctional purine biosynthesis protein PurH (O67775; by sequence model)
- Azotobacter vinelandii (strain DJ / ATCC BAA-1303): purH, Bifunctional purine biosynthesis protein PurH (C1DLJ1; by sequence model)
- Bacillus anthracis: purH, Bifunctional purine biosynthesis protein PurH (Q81ZG8; by sequence model)
- Bacillus anthracis (strain A0248): purH, Bifunctional purine biosynthesis protein PurH (C3PBN4; by sequence model)
- Bacillus anthracis (strain CDC 684 / NRRL 3495): purH, Bifunctional purine biosynthesis protein PurH (C3L536; by sequence model)
- Bacillus cereus (strain 03BB102): purH, Bifunctional purine biosynthesis protein PurH (C1EV67; by sequence model)
- Bacillus cereus (strain AH187): purH, Bifunctional purine biosynthesis protein PurH (B7HS36; by sequence model)
- Bacillus cereus (strain AH820): purH, Bifunctional purine biosynthesis protein PurH (B7JM89; by sequence model)
- Bacillus cereus (strain ATCC 10987 / NRS 248): purH, Bifunctional purine biosynthesis protein PurH (Q73EN1; by sequence model)
- Bacillus cereus (strain ATCC 14579 / DSM 31 / CCUG 7414 / JCM 2152 / NBRC 15305 / NCIMB 9373 / NCTC 2599 / NRRL B-3711): purH, Bifunctional purine biosynthesis protein PurH (Q81IP9; by sequence model)
- Bacillus cereus (strain B4264): purH, Bifunctional purine biosynthesis protein PurH (B7H4U0; by sequence model)
- Bacillus cereus (strain G9842): purH, Bifunctional purine biosynthesis protein PurH (B7IUV7; by sequence model)
- Bacillus cereus (strain Q1): purH, Bifunctional purine biosynthesis protein PurH (B9J1K9; by sequence model)
- Bacillus cereus (strain ZK / E33L): purH, Bifunctional purine biosynthesis protein PurH (Q63GS9; by sequence model)
- Bacillus cytotoxicus (strain DSM 22905 / CIP 110041 / 391-98 / NVH 391-98): purH, Bifunctional purine biosynthesis protein PurH (A7GKI2; by sequence model)
- Bacillus mycoides (strain KBAB4) (Bacillus weihenstephanensis): purH, Bifunctional purine biosynthesis protein PurH (A9VRF5; by sequence model)
- Bacillus subtilis (strain 168): purH, Bifunctional purine biosynthesis protein PurH (P12048; by sequence model)
- Bacillus thuringiensis (strain Al Hakam): purH, Bifunctional purine biosynthesis protein PurH (A0R900; by sequence model)
- Bacillus thuringiensis subsp. konkukian (strain 97-27): purH, Bifunctional purine biosynthesis protein PurH (Q6HPA0; by sequence model)
- Bacteroides thetaiotaomicron (strain ATCC 29148 / DSM 2079 / JCM 5827 / CCUG 10774 / NCTC 10582 / VPI-5482 / E50): purH, Bifunctional purine biosynthesis protein PurH (Q8A155; by sequence model)
- Bartonella bacilliformis (strain ATCC 35685 / KC583 / Herrer 020/F12,63): purH, Bifunctional purine biosynthesis protein PurH (A1UR09; by sequence model)
- Bartonella henselae (strain ATCC 49882 / DSM 28221 / CCUG 30454 / Houston 1) (Rochalimaea henselae): purH, Bifunctional purine biosynthesis protein PurH (Q6G5S5; by sequence model)
- Bartonella quintana (strain Toulouse) (Rochalimaea quintana): purH, Bifunctional purine biosynthesis protein PurH (Q6FYG4; by sequence model)
- Bartonella tribocorum (strain DSM 28219 / CCUG 45778 / CIP 105476 / IBS 506): purH, Bifunctional purine biosynthesis protein PurH (A9IZD0; by sequence model)
- Baumannia cicadellinicola subsp. Homalodisca coagulata: purH, Bifunctional purine biosynthesis protein PurH (Q1LU51; by sequence model)
- Bifidobacterium longum (strain DJO10A): purH, Bifunctional purine biosynthesis protein PurH (B3DRY6; by sequence model)
- Bifidobacterium longum (strain NCC 2705): purH, Bifunctional purine biosynthesis protein PurH (Q8G6B1; by sequence model)
- Bos taurus (Bovine): ATIC, Bifunctional purine biosynthesis protein ATIC (Q0VCK0; physiological direction left-to-right; by similarity)
- Brachyspira hyodysenteriae (strain ATCC 49526 / WA1): purH, Bifunctional purine biosynthesis protein PurH (C0QXU6; by sequence model)
- Bradyrhizobium diazoefficiens (strain JCM 10833 / BCRC 13528 / IAM 13628 / NBRC 14792 / USDA 110): purH, Bifunctional purine biosynthesis protein PurH (Q89WU7; by sequence model)
- Brucella abortus (strain 2308): purH, Bifunctional purine biosynthesis protein PurH (Q2YLH0; by sequence model)
- Brucella abortus (strain S19): purH, Bifunctional purine biosynthesis protein PurH (B2S7P0; by sequence model)
- Brucella abortus biovar 1 (strain 9-941): purH, Bifunctional purine biosynthesis protein PurH (Q57B71; by sequence model)
- Brucella anthropi (strain ATCC 49188 / DSM 6882 / CCUG 24695 / JCM 21032 / LMG 3331 / NBRC 15819 / NCTC 12168 / Alc 37) (Ochrobactrum anthropi): purH, Bifunctional purine biosynthesis protein PurH (A6WXV3; by sequence model)
- Brucella canis (strain ATCC 23365 / NCTC 10854 / RM-666): purH, Bifunctional purine biosynthesis protein PurH (A9M854; by sequence model)
- Brucella melitensis biotype 1 (strain ATCC 23456 / CCUG 17765 / NCTC 10094 / 16M): purH, Bifunctional purine biosynthesis protein PurH (P67539; by sequence model)
- Brucella melitensis biotype 2 (strain ATCC 23457): purH, Bifunctional purine biosynthesis protein PurH (C0RF67; by sequence model)
- Brucella ovis (strain ATCC 25840 / 63/290 / NCTC 10512): purH, Bifunctional purine biosynthesis protein PurH (A5VSF8; by sequence model)
- Brucella suis (strain ATCC 23445 / NCTC 10510): purH, Bifunctional purine biosynthesis protein PurH (A9WWU1; by sequence model)
- Brucella suis biovar 1 (strain 1330): purH, Bifunctional purine biosynthesis protein PurH (P67540; by sequence model)
- Buchnera aphidicola subsp. Acyrthosiphon pisum (strain 5A): purH, Bifunctional purine biosynthesis protein PurH (B8D8J3; by sequence model)
- Buchnera aphidicola subsp. Acyrthosiphon pisum (strain APS) (Acyrthosiphon pisum symbiotic bacterium): purH, Bifunctional purine biosynthesis protein PurH (P57143; by sequence model)
- Buchnera aphidicola subsp. Acyrthosiphon pisum (strain Tuc7): purH, Bifunctional purine biosynthesis protein PurH (B8D6U7; by sequence model)
- Buchnera aphidicola subsp. Baizongia pistaciae (strain Bp): purH, Bifunctional purine biosynthesis protein PurH (Q89B23; by sequence model)
- Buchnera aphidicola subsp. Schizaphis graminum (strain Sg): purH, Bifunctional purine biosynthesis protein PurH (Q8KA70; by sequence model)
- Burkholderia ambifaria (strain ATCC BAA-244 / DSM 16087 / CCUG 44356 / LMG 19182 / AMMD) (Burkholderia cepacia (strain AMMD)): purH, Bifunctional purine biosynthesis protein PurH (Q0BI80; by sequence model)
- Burkholderia ambifaria (strain MC40-6): purH, Bifunctional purine biosynthesis protein PurH (B1YTE2; by sequence model)
- Burkholderia cenocepacia (strain ATCC BAA-245 / DSM 16553 / LMG 16656 / NCTC 13227 / J2315 / CF5610) (Burkholderia cepacia (strain J2315)): purH, Bifunctional purine biosynthesis protein PurH (B4EES4; by sequence model)
- Burkholderia cenocepacia (strain HI2424): purH, Bifunctional purine biosynthesis protein PurH (A0K4L7; by sequence model)
- Burkholderia lata (strain ATCC 17760 / DSM 23089 / LMG 22485 / NCIMB 9086 / R18194 / 383): purH, Bifunctional purine biosynthesis protein PurH (Q39JI8; by sequence model)
- Burkholderia mallei (strain ATCC 23344): purH, Bifunctional purine biosynthesis protein PurH (Q62HA6; by sequence model)
- Burkholderia mallei (strain NCTC 10229): purH, Bifunctional purine biosynthesis protein PurH (A2S597; by sequence model)
- Burkholderia mallei (strain NCTC 10247): purH, Bifunctional purine biosynthesis protein PurH (A3MP76; by sequence model)
- Burkholderia mallei (strain SAVP1): purH, Bifunctional purine biosynthesis protein PurH (A1V068; by sequence model)
- Burkholderia multivorans (strain ATCC 17616 / 249): purH, Bifunctional purine biosynthesis protein PurH (A9AH70; by sequence model)
- Burkholderia orbicola (strain AU 1054): purH, Bifunctional purine biosynthesis protein PurH (Q1BZ33; by sequence model)
- Burkholderia orbicola (strain MC0-3): purH, Bifunctional purine biosynthesis protein PurH (B1JVV6; by sequence model)
- Burkholderia pseudomallei (strain 1106a): purH, Bifunctional purine biosynthesis protein PurH (A3NZ64; by sequence model)
- Burkholderia pseudomallei (strain 1710b): purH, Bifunctional purine biosynthesis protein PurH (Q3JNS8; by sequence model)
- Burkholderia pseudomallei (strain 668): purH, Bifunctional purine biosynthesis protein PurH (A3NDF2; by sequence model)
- Burkholderia pseudomallei (strain K96243): purH, Bifunctional purine biosynthesis protein PurH (Q63QX8; by sequence model)
- Burkholderia thailandensis (strain ATCC 700388 / DSM 13276 / CCUG 48851 / CIP 106301 / E264): purH, Bifunctional purine biosynthesis protein PurH (Q2SZ52; by sequence model)
- Burkholderia vietnamiensis (strain G4 / LMG 22486) (Burkholderia cepacia (strain R1808)): purH, Bifunctional purine biosynthesis protein PurH (A4JBL5; by sequence model)
- Caldanaerobacter subterraneus subsp. tengcongensis (strain DSM 15242 / JCM 11007 / NBRC 100824 / MB4) (Thermoanaerobacter tengcongensis): purH, Bifunctional purine biosynthesis protein PurH (Q8RC55; by sequence model)
- Caldicellulosiruptor bescii (strain ATCC BAA-1888 / DSM 6725 / KCTC 15123 / Z-1320) (Anaerocellum thermophilum): purH, Bifunctional purine biosynthesis protein PurH (B9MS89; by sequence model)
- Caldicellulosiruptor saccharolyticus (strain ATCC 43494 / DSM 8903 / Tp8T 6331): purH, Bifunctional purine biosynthesis protein PurH (A4XKZ2; by sequence model)
- Campylobacter concisus (strain 13826): purH, Bifunctional purine biosynthesis protein PurH (A7ZCZ7; by sequence model)
- Campylobacter curvus (strain 525.92): purH, Bifunctional purine biosynthesis protein PurH (A7GYY6; by sequence model)
- Campylobacter jejuni (strain RM1221): purH, Bifunctional purine biosynthesis protein PurH (Q5HUK6; by sequence model)
- Campylobacter jejuni subsp. doylei (strain ATCC BAA-1458 / RM4099 / 269.97): purH, Bifunctional purine biosynthesis protein PurH (A7H375; by sequence model)
- Campylobacter jejuni subsp. jejuni serotype O:2 (strain ATCC 700819 / NCTC 11168): purH, Bifunctional purine biosynthesis protein PurH (Q9PNY2; by sequence model)
- Campylobacter jejuni subsp. jejuni serotype O:23/36 (strain 81-176): purH, Bifunctional purine biosynthesis protein PurH (A1VZU4; by sequence model)
- Campylobacter jejuni subsp. jejuni serotype O:6 (strain 81116 / NCTC 11828): purH, Bifunctional purine biosynthesis protein PurH (A8FM07; by sequence model)
- Caulobacter vibrioides (strain ATCC 19089 / CIP 103742 / CB 15) (Caulobacter crescentus): purH, Bifunctional purine biosynthesis protein PurH (Q9ABY4; by sequence model)
- Cereibacter sphaeroides (strain ATCC 17023 / DSM 158 / JCM 6121 / CCUG 31486 / LMG 2827 / NBRC 12203 / NCIMB 8253 / ATH 2.4.1.) (Rhodobacter sphaeroides): purH, Bifunctional purine biosynthesis protein PurH (Q3IYU8; by sequence model)
- Cereibacter sphaeroides (strain ATCC 17025 / ATH 2.4.3) (Rhodobacter sphaeroides): purH, Bifunctional purine biosynthesis protein PurH (A4WWQ0; by sequence model)
- Cereibacter sphaeroides (strain ATCC 17029 / ATH 2.4.9) (Rhodobacter sphaeroides): purH, Bifunctional purine biosynthesis protein PurH (A3PNE9; by sequence model)
- Cereibacter sphaeroides (strain KD131 / KCTC 12085) (Rhodobacter sphaeroides): purH, Bifunctional purine biosynthesis protein PurH (B9KP36; by sequence model)
- Chelativorans sp. (strain BNC1): purH, Bifunctional purine biosynthesis protein PurH (Q11CT4; by sequence model)
- Chlorobaculum parvum (strain DSM 263 / NCIMB 8327) (Chlorobium vibrioforme subsp. thiosulfatophilum): purH, Bifunctional purine biosynthesis protein PurH (B3QQA5; by sequence model)
- Chlorobaculum tepidum (strain ATCC 49652 / DSM 12025 / NBRC 103806 / TLS) (Chlorobium tepidum): purH, Bifunctional purine biosynthesis protein PurH (Q8KFK6; by sequence model)
- Chlorobium chlorochromatii (strain CaD3): purH, Bifunctional purine biosynthesis protein PurH (Q3ATZ1; by sequence model)
- Chlorobium limicola (strain DSM 245 / NBRC 103803 / 6330): purH, Bifunctional purine biosynthesis protein PurH (B3EEI0; by sequence model)
- Chlorobium luteolum (strain DSM 273 / BCRC 81028 / 2530) (Pelodictyon luteolum): purH, Bifunctional purine biosynthesis protein PurH (Q3B5R1; by sequence model)
- Chlorobium phaeobacteroides (strain BS1): purH, Bifunctional purine biosynthesis protein PurH (B3ELV3; by sequence model)
- Chlorobium phaeobacteroides (strain DSM 266 / SMG 266 / 2430): purH, Bifunctional purine biosynthesis protein PurH (A1BE85; by sequence model)
- Chlorobium phaeovibrioides (strain DSM 265 / 1930) (Prosthecochloris vibrioformis (strain DSM 265)): purH, Bifunctional purine biosynthesis protein PurH (A4SDE6; by sequence model)
- Chloroflexus aurantiacus (strain ATCC 29366 / DSM 635 / J-10-fl): purH, Bifunctional purine biosynthesis protein PurH (A9WEK8; by sequence model)
- Chloroherpeton thalassium (strain ATCC 35110 / GB-78): purH, Bifunctional purine biosynthesis protein PurH (B3QS62; by sequence model)
- Chromobacterium violaceum (strain ATCC 12472 / DSM 30191 / JCM 1249 / CCUG 213 / NBRC 12614 / NCIMB 9131 / NCTC 9757 / MK): purH, Bifunctional purine biosynthesis protein PurH (Q7P0M1; by sequence model)
- Citrifermentans bemidjiense (strain ATCC BAA-1014 / DSM 16622 / JCM 12645 / Bem) (Geobacter bemidjiensis): purH, Bifunctional purine biosynthesis protein PurH (B5EBF9; by sequence model)
- Citrobacter koseri (strain ATCC BAA-895 / CDC 4225-83 / SGSC4696): purH, Bifunctional purine biosynthesis protein PurH (A8AKS0; by sequence model)
- Clostridioides difficile (strain 630) (Peptoclostridium difficile): purH, Bifunctional purine biosynthesis protein PurH (Q18CW0; by sequence model)
- Clostridium acetobutylicum (strain ATCC 824 / DSM 792 / JCM 1419 / IAM 19013 / LMG 5710 / NBRC 13948 / NRRL B-527 / VKM B-1787 / 2291 / W): purH, Bifunctional purine biosynthesis protein PurH (Q97J91; by sequence model)
- Clostridium beijerinckii (strain ATCC 51743 / NCIMB 8052) (Clostridium acetobutylicum): purH, Bifunctional purine biosynthesis protein PurH (A6LSB3; by sequence model)
- Clostridium botulinum (strain 657 / Type Ba4): purH, Bifunctional purine biosynthesis protein PurH (C3L2U9; by sequence model)
- Clostridium botulinum (strain ATCC 19397 / Type A): purH, Bifunctional purine biosynthesis protein PurH (A7FXD3; by sequence model)
- Clostridium botulinum (strain Alaska E43 / Type E3): purH, Bifunctional purine biosynthesis protein PurH (B2V3C3; by sequence model)
- Clostridium botulinum (strain Eklund 17B / Type B): purH, Bifunctional purine biosynthesis protein PurH (B2TN76; by sequence model)
- Clostridium botulinum (strain Hall / ATCC 3502 / NCTC 13319 / Type A): purH, Bifunctional purine biosynthesis protein PurH (A5I5V9; by sequence model)
- Clostridium botulinum (strain Kyoto / Type A2): purH, Bifunctional purine biosynthesis protein PurH (C1FV76; by sequence model)
- Clostridium botulinum (strain Langeland / NCTC 10281 / Type F): purH, Bifunctional purine biosynthesis protein PurH (A7GH96; by sequence model)
- Clostridium botulinum (strain Loch Maree / Type A3): purH, Bifunctional purine biosynthesis protein PurH (B1KZ55; by sequence model)
- Clostridium botulinum (strain Okra / Type B1): purH, Bifunctional purine biosynthesis protein PurH (B1IL57; by sequence model)
- Clostridium kluyveri (strain ATCC 8527 / DSM 555 / NBRC 12016 / NCIMB 10680 / K1): purH, Bifunctional purine biosynthesis protein PurH (A5N0Q0; by sequence model)
- Clostridium kluyveri (strain NBRC 12016): purH, Bifunctional purine biosynthesis protein PurH (B9E4K6; by sequence model)
- Clostridium novyi (strain NT): purH, Bifunctional purine biosynthesis protein PurH (A0Q1J0; by sequence model)
- Clostridium perfringens (strain 13 / Type A): purH, Bifunctional purine biosynthesis protein PurH (Q8XMK2; by sequence model)
- Clostridium perfringens (strain ATCC 13124 / DSM 756 / JCM 1290 / NCIMB 6125 / NCTC 8237 / Type A): purH, Bifunctional purine biosynthesis protein PurH (Q0TTB0; by sequence model)
- Clostridium perfringens (strain SM101 / Type A): purH, Bifunctional purine biosynthesis protein PurH (Q0SV48; by sequence model)
- Clostridium tetani (strain Massachusetts / E88): purH, Bifunctional purine biosynthesis protein PurH (Q892X3; by sequence model)
- Colwellia psychrerythraea (strain 34H / ATCC BAA-681) (Vibrio psychroerythus): purH, Bifunctional purine biosynthesis protein PurH (Q489F4; by sequence model)
- Corynebacterium ammoniagenes (Brevibacterium ammoniagenes): purH, Bifunctional purine biosynthesis protein PurH (Q9RHX6; by sequence model)
- Corynebacterium aurimucosum (strain ATCC 700975 / DSM 44827 / CIP 107346 / CN-1) (Corynebacterium nigricans): purH, Bifunctional purine biosynthesis protein PurH (C3PF03; by sequence model)
- Corynebacterium diphtheriae (strain ATCC 700971 / NCTC 13129 / Biotype gravis): purH, Bifunctional purine biosynthesis protein PurH (Q6NID8; by sequence model)
- Corynebacterium efficiens (strain DSM 44549 / YS-314 / AJ 12310 / JCM 11189 / NBRC 100395): purH, Bifunctional purine biosynthesis protein PurH (Q8FR29; by sequence model)
- Corynebacterium glutamicum (strain ATCC 13032 / DSM 20300 / JCM 1318 / BCRC 11384 / CCUG 27702 / LMG 3730 / NBRC 12168 / NCIMB 10025 / NRRL B-2784 / 534): purH, Bifunctional purine biosynthesis protein PurH (Q8NS21; by sequence model)
- Corynebacterium glutamicum (strain R): purH, Bifunctional purine biosynthesis protein PurH (A4QCK4; by sequence model)
- Cronobacter sakazakii (strain ATCC BAA-894) (Enterobacter sakazakii): purH, Bifunctional purine biosynthesis protein PurH (A7MJ89; by sequence model)
- Cupriavidus metallidurans (strain ATCC 43123 / DSM 2839 / NBRC 102507 / CH34) (Ralstonia metallidurans): purH, Bifunctional purine biosynthesis protein PurH (Q1LRB3; by sequence model)
- Cupriavidus necator (strain ATCC 17699 / DSM 428 / KCTC 22496 / NCIMB 10442 / H16 / Stanier 337) (Ralstonia eutropha): purH, Bifunctional purine biosynthesis protein PurH (Q0KEC0; by sequence model)
- Cupriavidus pinatubonensis (strain JMP 134 / LMG 1197) (Cupriavidus necator (strain JMP 134)): purH, Bifunctional purine biosynthesis protein PurH (Q475R4; by sequence model)
- Cupriavidus taiwanensis (strain DSM 17343 / BCRC 17206 / CCUG 44338 / CIP 107171 / LMG 19424 / R1) (Ralstonia taiwanensis (strain LMG 19424)): purH, Bifunctional purine biosynthesis protein PurH (B2AH76; by sequence model)
- Cutibacterium acnes (strain DSM 16379 / KPA171202) (Propionibacterium acnes): purH, Bifunctional purine biosynthesis protein PurH (Q6A6Y8; by sequence model)
- Cyanothece sp. (strain PCC 7425 / ATCC 29141): purH, Bifunctional purine biosynthesis protein PurH (B8HPG4; by sequence model)
- Deinococcus deserti (strain DSM 17065 / CIP 109153 / LMG 22923 / VCD115): purH, Bifunctional purine biosynthesis protein PurH (C1CWJ7; by sequence model)
- Deinococcus geothermalis (strain DSM 11300 / CIP 105573 / AG-3a): purH, Bifunctional purine biosynthesis protein PurH (Q1J119; by sequence model)
- Deinococcus radiodurans (strain ATCC 13939 / DSM 20539 / JCM 16871 / CCUG 27074 / LMG 4051 / NBRC 15346 / NCIMB 9279 / VKM B-1422 / R1): purH, Bifunctional purine biosynthesis protein PurH (Q9RW01; by sequence model)
- Desulfitobacterium hafniense (strain DSM 10664 / DCB-2): purH, Bifunctional purine biosynthesis protein PurH (B8FP05; by sequence model)
- Desulfitobacterium hafniense (strain Y51): purH, Bifunctional purine biosynthesis protein PurH (Q24QH6; by sequence model)
- Dictyostelium discoideum (Social amoeba): purH, Bifunctional purine biosynthesis protein purH (Q86L14; by similarity)
- Dinoroseobacter shibae (strain DSM 16493 / NCIMB 14021 / DFL 12): purH, Bifunctional purine biosynthesis protein PurH (A8LMD0; by sequence model)
- Ectopseudomonas mendocina (strain ymp) (Pseudomonas mendocina): purH, Bifunctional purine biosynthesis protein PurH (A4XQ60; by sequence model)
- Elusimicrobium minutum (strain Pei191): purH, Bifunctional purine biosynthesis protein PurH (B2KCF7; by sequence model)
- Enterococcus faecalis (strain ATCC 700802 / V583): purH, Bifunctional purine biosynthesis protein PurH (Q833Z3; by sequence model)
- Erwinia tasmaniensis (strain DSM 17950 / CFBP 7177 / CIP 109463 / NCPPB 4357 / Et1/99): purH, Bifunctional purine biosynthesis protein PurH (B2VG81; by sequence model)
- Escherichia coli (strain 55989 / EAEC): purH, Bifunctional purine biosynthesis protein PurH (B7LAV3; by sequence model)
- Escherichia coli (strain ATCC 8739 / DSM 1576 / NBRC 3972 / NCIMB 8545 / WDCM 00012 / Crooks): purH, Bifunctional purine biosynthesis protein PurH (B1IUP1; by sequence model)
- Escherichia coli (strain K12 / DH10B): purH, Bifunctional purine biosynthesis protein PurH (B1XC09; by sequence model)
- Escherichia coli (strain K12 / MC4100 / BW2952): purH, Bifunctional purine biosynthesis protein PurH (C5A0U7; by sequence model)
- Escherichia coli (strain K12): purH, Bifunctional purine biosynthesis protein PurH (P15639)
- Escherichia coli (strain SE11): purH, Bifunctional purine biosynthesis protein PurH (B6I5L8; by sequence model)
- Escherichia coli (strain SMS-3-5 / SECEC): purH, Bifunctional purine biosynthesis protein PurH (B1LPG6; by sequence model)
- Escherichia coli (strain UTI89 / UPEC): purH, Bifunctional purine biosynthesis protein PurH (Q1R5X1; by sequence model)
- Escherichia coli O127:H6 (strain E2348/69 / EPEC): purH, Bifunctional purine biosynthesis protein PurH (B7UPG1; by sequence model)
- Escherichia coli O139:H28 (strain E24377A / ETEC): purH, Bifunctional purine biosynthesis protein PurH (A7ZUM3; by sequence model)
- Escherichia coli O157:H7: purH, Bifunctional purine biosynthesis protein PurH (Q8X611; by sequence model)
- Escherichia coli O157:H7 (strain EC4115 / EHEC): purH, Bifunctional purine biosynthesis protein PurH (B5Z0A3; by sequence model)
- Escherichia coli O17:K52:H18 (strain UMN026 / ExPEC): purH, Bifunctional purine biosynthesis protein PurH (B7NFU7; by sequence model)
- Escherichia coli O1:K1 / APEC: purH, Bifunctional purine biosynthesis protein PurH (A1AIH7; by sequence model)
- Escherichia coli O45:K1 (strain S88 / ExPEC): purH, Bifunctional purine biosynthesis protein PurH (B7MIZ2; by sequence model)
- Escherichia coli O6:H1 (strain CFT073 / ATCC 700928 / UPEC): purH, Bifunctional purine biosynthesis protein PurH (Q8FB68; by sequence model)
- Escherichia coli O6:K15:H31 (strain 536 / UPEC): purH, Bifunctional purine biosynthesis protein PurH (Q0TA59; by sequence model)
- Escherichia coli O7:K1 (strain IAI39 / ExPEC): purH, Bifunctional purine biosynthesis protein PurH (B7NRT9; by sequence model)
- Escherichia coli O8 (strain IAI1): purH, Bifunctional purine biosynthesis protein PurH (B7M7R5; by sequence model)
- Escherichia coli O81 (strain ED1a): purH, Bifunctional purine biosynthesis protein PurH (B7MRD0; by sequence model)
- Escherichia coli O9:H4 (strain HS): purH, Bifunctional purine biosynthesis protein PurH (A8A7A6; by sequence model)
- Escherichia fergusonii (strain ATCC 35469 / DSM 13698 / CCUG 18766 / IAM 14443 / JCM 21226 / LMG 7866 / NBRC 102419 / NCTC 12128 / CDC 0568-73): purH, Bifunctional purine biosynthesis protein PurH (B7LUJ6; by sequence model)
- Fusobacterium nucleatum subsp. nucleatum (strain ATCC 25586 / DSM 15643 / BCRC 10681 / CIP 101130 / JCM 8532 / KCTC 2640 / LMG 13131 / VPI 4355): purH, Bifunctional purine biosynthesis protein PurH (Q8REV6; by sequence model)
- Geobacter metallireducens (strain ATCC 53774 / DSM 7210 / GS-15): purH, Bifunctional purine biosynthesis protein PurH (Q39RK1; by sequence model)
- Geobacter sp. (strain M21): purH, Bifunctional purine biosynthesis protein PurH (C6E5Z3; by sequence model)
- Geobacter sulfurreducens (strain ATCC 51573 / DSM 12127 / PCA): purH, Bifunctional purine biosynthesis protein PurH (Q74FJ9; by sequence model)
- Geotalea daltonii (strain DSM 22248 / JCM 15807 / FRC-32) (Geobacter daltonii): purH, Bifunctional purine biosynthesis protein PurH (B9M4Q6; by sequence model)
- Geotalea uraniireducens (strain Rf4) (Geobacter uraniireducens): purH, Bifunctional purine biosynthesis protein PurH (A5G879; by sequence model)
- Gloeothece citriformis (strain PCC 7424) (Cyanothece sp. (strain PCC 7424)): purH, Bifunctional purine biosynthesis protein PurH (B7KGS0; by sequence model)
- Haemophilus influenzae (strain ATCC 51907 / DSM 11121 / KW20 / Rd): purH, Bifunctional purine biosynthesis protein PurH (P43852; by sequence model)
- Halalkalibacterium halodurans (strain ATCC BAA-125 / DSM 18197 / FERM 7344 / JCM 9153 / C-125) (Bacillus halodurans): purH, Bifunctional purine biosynthesis protein PurH (Q9KF53; by sequence model)
- Heliobacterium modesticaldum (strain ATCC 51547 / Ice1): purH, Bifunctional purine biosynthesis protein PurH (B0TEC5; by sequence model)
- Herminiimonas arsenicoxydans: purH, Bifunctional purine biosynthesis protein PurH (A4G1U6; by sequence model)
- Histophilus somni (strain 129Pt) (Haemophilus somnus): purH, Bifunctional purine biosynthesis protein PurH (Q0I557; by sequence model)
- Histophilus somni (strain 2336) (Haemophilus somnus): purH, Bifunctional purine biosynthesis protein PurH (B0UWT1; by sequence model)
- Hydrogenovibrio crunogenus (strain DSM 25203 / XCL-2) (Thiomicrospira crunogena): purH, Bifunctional purine biosynthesis protein PurH (Q31II8; by sequence model)
- Jannaschia sp. (strain CCS1): purH, Bifunctional purine biosynthesis protein PurH (Q28K03; by sequence model)
- Janthinobacterium sp. (strain Marseille) (Minibacterium massiliensis): purH, Bifunctional purine biosynthesis protein PurH (A6SUQ1; by sequence model)
- Klebsiella pneumoniae subsp. pneumoniae (strain ATCC 700721 / MGH 78578): purH, Bifunctional purine biosynthesis protein PurH (A6TGR3; by sequence model)
- Klebsiella variicola (strain 342) (Klebsiella pneumoniae): purH, Bifunctional purine biosynthesis protein PurH (B5XYD2; by sequence model)
- Lacticaseibacillus casei (strain BL23) (Lactobacillus casei): purH, Bifunctional purine biosynthesis protein PurH (B3WF93; by sequence model)
- Lacticaseibacillus paracasei (strain ATCC 334 / BCRC 17002 / CCUG 31169 / CIP 107868 / KCTC 3260 / NRRL B-441) (Lactobacillus paracasei): purH, Bifunctional purine biosynthesis protein PurH (Q037V3; by sequence model)
- Lactiplantibacillus plantarum (strain ATCC BAA-793 / NCIMB 8826 / WCFS1) (Lactobacillus plantarum): purH, Bifunctional purine biosynthesis protein PurH (Q88U29; by sequence model)
- Lactobacillus acidophilus (strain ATCC 700396 / NCK56 / N2 / NCFM): purH, Bifunctional purine biosynthesis protein PurH (Q5FIV5; by sequence model)
- Lactobacillus delbrueckii subsp. bulgaricus (strain ATCC 11842 / DSM 20081 / BCRC 10696 / JCM 1002 / NBRC 13953 / NCIMB 11778 / NCTC 12712 / WDCM 00102 / Lb 14): purH, Bifunctional purine biosynthesis protein PurH (Q1G9G2; by sequence model)
- Lactobacillus delbrueckii subsp. bulgaricus (strain ATCC BAA-365 / Lb-18): purH, Bifunctional purine biosynthesis protein PurH (Q049M1; by sequence model)
- Lactococcus lactis subsp. cremoris (strain MG1363): purH, Bifunctional purine biosynthesis protein PurH (A2RJY0; by sequence model)
- Lactococcus lactis subsp. cremoris (strain SK11): purH, Bifunctional purine biosynthesis protein PurH (Q02Y66; by sequence model)
- Lactococcus lactis subsp. lactis (strain IL1403) (Streptococcus lactis): purH, Bifunctional purine biosynthesis protein PurH (Q9CFG0; by sequence model)
- Laribacter hongkongensis (strain HLHK9): purH, Bifunctional purine biosynthesis protein PurH (C1D6F1; by sequence model)
- Latilactobacillus sakei subsp. sakei (strain 23K) (Lactobacillus sakei subsp. sakei): purH, Bifunctional purine biosynthesis protein PurH (Q38XW3; by sequence model)
- Leifsonia xyli subsp. xyli (strain CTCB07): purH, Bifunctional purine biosynthesis protein PurH (Q6AD62; by sequence model)
- Leptospira biflexa serovar Patoc (strain Patoc 1 / ATCC 23582 / Paris): purH, Bifunctional purine biosynthesis protein PurH (B0SQ10; by sequence model)
- Leptospira biflexa serovar Patoc (strain Patoc 1 / Ames): purH, Bifunctional purine biosynthesis protein PurH (B0SGW3; by sequence model)
- Leptospira borgpetersenii serovar Hardjo-bovis (strain JB197): purH, Bifunctional purine biosynthesis protein PurH (Q04T56; by sequence model)
- Leptospira borgpetersenii serovar Hardjo-bovis (strain L550): purH, Bifunctional purine biosynthesis protein PurH (Q051H8; by sequence model)
- Leptospira interrogans serogroup Icterohaemorrhagiae serovar Lai (strain 56601): purH, Bifunctional purine biosynthesis protein PurH (Q8F3W6; by sequence model)
- Leptospira interrogans serogroup Icterohaemorrhagiae serovar copenhageni (strain Fiocruz L1-130): purH, Bifunctional purine biosynthesis protein PurH (Q72RT5; by sequence model)
- Leuconostoc citreum (strain KM20): purH, Bifunctional purine biosynthesis protein PurH (B1MY42; by sequence model)
- Leuconostoc mesenteroides subsp. mesenteroides (strain ATCC 8293 / DSM 20343 / BCRC 11652 / CCM 1803 / JCM 6124 / NCDO 523 / NBRC 100496 / NCIMB 8023 / NCTC 12954 / NRRL B-1118 / 37Y): purH, Bifunctional purine biosynthesis protein PurH (Q03Y85; by sequence model)
- Ligilactobacillus salivarius (strain UCC118) (Lactobacillus salivarius): purH, Bifunctional purine biosynthesis protein PurH (Q1WU55; by sequence model)
- Limosilactobacillus reuteri (strain DSM 20016) (Lactobacillus reuteri): purH, Bifunctional purine biosynthesis protein PurH (A5VHU2; by sequence model)
- Limosilactobacillus reuteri subsp. reuteri (strain JCM 1112) (Lactobacillus reuteri): purH, Bifunctional purine biosynthesis protein PurH (B2G5C2; by sequence model)
- Listeria innocua serovar 6a (strain ATCC BAA-680 / CLIP 11262): purH, Bifunctional purine biosynthesis protein PurH (Q92AP3; by sequence model)
- Listeria monocytogenes serotype 4a (strain HCC23): purH, Bifunctional purine biosynthesis protein PurH (B8DDZ2; by sequence model)
